MNXR112388: neamine:2-oxoglutarate aminotransferase

Reaction: 6'-oxoparomamine (MNXM10352) + L-glutamate (MNXM741173) = neamine (MNXM12436) + 2-oxoglutarate (MNXM1368744)
Mass and charge balanced.
EC numbers: 2.6.1.-; 2.6.1.93 (neamine transaminase)

The same reaction in each source database:
- KEGG R08897 (neamine:2-oxoglutarate aminotransferase): Neamine + 2-Oxoglutarate <=> 6'-Dehydro-6'-oxoparomamine + L-Glutamate
- MetaCyc RXN-13146: neamine + 2-oxoglutarate <=> 6'-dehydroparomamine + L-glutamate
- Rhea 34039: neamine + 2-oxoglutarate = 6'-oxoparomamine + L-glutamate
- ModelSEED rxn23419 (glutamate--6'-oxoparomanine aminotransferase; RXN-13146.c; neamine:2-oxoglutarate aminotransferase): 2-Oxoglutarate + Neamine = L-Glutamate + 6'-Dehydro-6'-oxoparomamine
